Type: protein
Organism: Homo sapiens

Curated causal relations that act on it:
- creatine (small molecule) up-regulates the activity of [this protein] by chemical activation.
  Evidence (PMID 18502307; Homo sapiens): Creatine kinase catalyses the reversible transphosphorylation of creatine by ATP. In the cell, creatine kinase isoenzymes are specifically localized at strategic sites of ATP consumption to efficiently regenerate ATP in situ via phosphocreatine or at sites of ATP generation to build-up a phosphocreatine pool.
- ASB9 (Ankyrin repeat and SOCS box protein 9) destabilizes [this protein] by polyubiquitination.
  Evidence (PMID 17148442; Homo sapiens, HEK-293 cell): We demonstrate that creatine kinase B ([this protein]) interacts with Asb-9 in a specific, SOCS box-independent manner. This interaction increases the polyubiquitylation of [this protein] and decreases total [this protein] levels within the cell. The targeting of [this protein] for degradation by Asb-9 was primarily SOCS box-dependent and suggests that Asb-9 acts as a specific ubiquitin ligase regulating levels of this evolutionarily conserved enzyme.

Regulated entity: CKB
Identifier: P12277
Protein name: Creatine kinase B-type